LMO1: pathway-derived functional interactions
Reactome functional interaction network. Organism: Homo sapiens.

- LMO1 is acted on by [activation] CCNH, CDK7, MNAT1.
- LMO1 is acted on by [expression control] CTCF.
- LMO1 is functionally linked, without direction, to [same complex, shared input] CBFB, RUNX1.
- LMO1 is functionally linked, without direction, to [same complex] GATA1, GATA2, GATA3, LDB1, MYB, TAL1, TCF12, TCF3.